chlorophyllide a reductase
EC 1.3.7.15
Class: Oxidoreductases > Acting on the CH-CH group of donors > With an iron-sulfur protein as acceptor
Systematic name: bacteriochlorophyllide-a:ferredoxin 7,8-oxidoreductase
Also called: bchX (gene name); bchY (gene name); bchZ (gene name); COR

Reaction:
  (1) 3-deacetyl-3-vinylbacteriochlorophyllide a + 2 oxidized ferredoxin [iron-sulfur] cluster + ADP + phosphate = chlorophyllide a + 2 reduced ferredoxin [iron-sulfur] cluster + ATP + H2O + 2 H+
  (2) bacteriochlorophyllide a + 2 oxidized ferredoxin [iron-sulfur] cluster + ADP + phosphate = 3-acetyl-3-devinylchlorophyllide a + 2 reduced ferredoxin [iron-sulfur] cluster + ATP + H2O + 2 H+
  (3) 3-deacetyl-3-(1-hydroxyethyl)bacteriochlorophyllide a + 2 oxidized ferredoxin [iron-sulfur] cluster + ADP + phosphate = 3-devinyl-3-(1-hydroxyethyl)chlorophyllide a + 2 reduced ferredoxin [iron-sulfur] cluster + ATP + H2O + 2 H+

Reactions in KEGG:
  Chlorophyllide + 2 Reduced ferredoxin + ATP + H2O + 2 H+ <=> 3-Vinylbacteriochlorophyllide a + 2 Oxidized ferredoxin + ADP + Orthophosphate (R09053)
  3-Hydroxyethylchlorophyllide a + 2 Reduced ferredoxin + ATP + H2O + 2 H+ <=> 3-Hydroxyethylbacteriochlorophyllide a + 2 Oxidized ferredoxin + ADP + Orthophosphate (R09060)

Substrates:
  3-deacetyl-3-vinylbacteriochlorophyllide a; oxidized ferredoxin [iron-sulfur] cluster; ADP; phosphate; bacteriochlorophyllide a; 3-deacetyl-3-(1-hydroxyethyl)bacteriochlorophyllide a

Products:
  chlorophyllide a; reduced ferredoxin [iron-sulfur] cluster; ATP; H2O; H+; 3-acetyl-3-devinylchlorophyllide a; 3-devinyl-3-(1-hydroxyethyl)chlorophyllide a

Pathways:
  Porphyrin metabolism (map00860)
  Biosynthesis of secondary metabolites (map01110)

Comment:
  The enzyme, together with EC 1.1.1.396, bacteriochlorophyllide-a dehydrogenase, and EC 4.2.1.165, chlorophyllide-a 31-hydratase, is involved in the conversion of chlorophyllide a to bacteriochlorophyllide a. These enzymes can act in multiple orders, resulting in the formation of different intermediates, but the final product of the cumulative action of the three enzymes is always bacteriochlorophyllide a. This enzyme catalyses a trans-reduction of the B-ring; the product has the (7R,8R)-configuration. In addition, the enzyme has a latent activity of EC 1.3.7.13, 3,8-divinyl protochlorophyllide a 8-vinyl-reductase (ferredoxin) [4]. The enzyme contains a [4Fe-4S] cluster, and structurally resembles the Fe protein/MoFe protein complex of nitrogenase (EC 1.18.6.1), which catalyses an ATP-driven reduction.

Orthologs:
  3,8-divinyl chlorophyllide a/chlorophyllide a reductase subunit X (bchX, K11333)
  3,8-divinyl chlorophyllide a/chlorophyllide a reductase subunit Y (bchY, K11334)
  3,8-divinyl chlorophyllide a/chlorophyllide a reductase subunit Z (bchZ, K11335)

History:
  EC 1.3.7.15 created 1965 as EC 1.3.99.35, modified 2012, transferred 2016 to EC 1.3.7.15

References:
  Nomata J et al. A second nitrogenase-like enzyme for bacteriochlorophyll biosynthesis: reconstitution of chlorophyllide a reductase with purified X-protein (BchX) and YZ-protein (BchY-BchZ) from Rhodobacter capsulatus. J Biol Chem 281:15021-8 (2006) PMID:16571720
  Tsukatani Y et al. An unexpectedly branched biosynthetic pathway for bacteriochlorophyll b capable of absorbing near-infrared light. Sci Rep 3:1217 (2013) PMID:23386973
  Lange C et al. Broadened Substrate Specificity of 3-Hydroxyethyl Bacteriochlorophyllide a Dehydrogenase (BchC) Indicates a New Route for the Biosynthesis of Bacteriochlorophyll a. J Biol Chem 290:19697-709 (2015) PMID:26088139
  Harada J et al. Chlorophyllide a oxidoreductase works as one of the divinyl reductases specifically involved in bacteriochlorophyll a biosynthesis. J Biol Chem 289:12716-26 (2014) PMID:24637023
